A compound

## Properties
- Formula: C28H48O7
- Exact mass: 496.34
- Mol weight: 496.6765

## Classification
- Lipids > ST  Sterol lipids > ST01 Sterols > ST0114 Brassinolides and derivatives
- Phytochemical compounds > Terpenoids > Steroids > Ergostane

Name of this compound: 25-Hydroxy-24-epi-brassinolide
KEGG compound C11050

## Cross-references
- PubChem: 13232
- ChEBI: 1309
- NIKKAJI: J585.532B
